Target: ID4
Organism: Homo sapiens
Identifier: P47928
Protein name: DNA-binding protein inhibitor ID-4

Regulation collected from pathway and interaction resources:
1. Signalling regulators without a cited paper, each activates ID4: CDC42, CDK4, SMAD1, SMAD4, SMAD5, SMAD9 [Wang]
2. E2F1 (Transcription factor E2F1) induces transcription of ID4 [ExTRI, GEREDB, NTNU.Curated, PAZAR, DoRothEA confidence D; PMID 19783986]
3. E2F4 (Transcription factor E2F4) regulates transcription of ID4 [HTRIdb; PMID 17531812]
4. GLI1 (Transcription activator GLI1) induces transcription of ID4 [TFactS; PMID 19095649]
5. PGR (Progesterone receptor) induces transcription of ID4 [ExTRI, NTNU.Curated; PMID 18687774]
6. SP1 (Transcription factor Sp1) represses transcription of ID4 [TRRUST, DoRothEA confidence D; PMID 9516472]
7. SP3 (Transcription factor Sp3) represses transcription of ID4 [TRRUST, DoRothEA confidence D; PMID 9516472]
8. USF1 (Upstream stimulatory factor 1) induces transcription of ID4 [RegNetwork, TRED, TRRUST, DoRothEA confidence A; PMID 9516472]
9. ZBTB18 (Zinc finger and BTB domain-containing protein 18) represses transcription of ID4 [NTNU.Curated; PMID 22234186]
10. hsa-miR-188 targets the mRNA of ID4 [miRTarBase; PMID 31819510]
11. hsa-miR-335 targets the mRNA of ID4 [miRTarBase; PMID 21618216]
12. hsa-miR-342-3p targets the mRNA of ID4 [miRTarBase; PMID 24475217]
13. Binding partners, no direction known: CRK [DOMINO, SPIKE; PMID 17474147]; GRB2 [DOMINO, SPIKE; PMID 17474147]; HES1 [Cui2007, HPRD, NetPath, SPIKE, Wang; PMID 11756408]; MYOD1 [CancerCellMap, Cui2007, HPRD, NetPath, Wang; PMID 11756408]; NCK1 [DOMINO, SPIKE; PMID 17474147]; PIK3R1 [DOMINO, SPIKE; PMID 17474147]; PLCG1 [DOMINO, InnateDB, SPIKE; PMID 17474147]; SRC [DOMINO, SPIKE; PMID 17474147]; TCF4 [HINT, HPRD; PMID 11756408, 33961781, 37207277]

Intercellular roles and location: intracellular
NetPath pathways: Inhibitor of differentiation (ID)